ADCY1
Organism: Homo sapiens
Protein name: Adenylate cyclase type 1

Ligands in cell-cell communication lists:
GNAI2 (Guanine nucleotide-binding protein G(i) subunit alpha-2): listed by Baccin 2019 (via LIANA), CellTalkDB, EMBRACE (via LIANA), LIANA consensus, LRdb, OmniPath ligrecextra, Ramilowski 2015, connectomeDB2020, iTALK; plasma membrane ligand; literature supported; inhibition; PMID 2121366, 8327893, 19703466
GNAS (Protein ALEX): listed by CellTalkDB, EMBRACE (via LIANA), LIANA consensus, LRdb, NicheNet v2, OmniPath ligrecextra, Ramilowski 2015, iTALK; putative; stimulation; PMID 32196115, 17652154, 2022671, 9228084, 21406690, 210183, 6935665